Organism: Methanocaldococcus jannaschii (strain ATCC 43067 / DSM 2661 / JAL-1 / JCM 10045 / NBRC 100440) (Methanococcus jannaschii)

Sub-pathway: L-leucine from 3-methyl-2-oxobutanoate
Step 1 of 4: 2-isopropylmalate synthase, gene leuA (MJ1195), UniProt Q58595, EC 2.3.3.13
  3-methyl-2-oxobutanoate + acetyl-CoA + H2O = (2S)-2-isopropylmalate + CoA + H(+) [RHEA:21524] PMID:9665716
  Cofactors: a divalent metal cation
  Function: Catalyzes the condensation of the acetyl group of acetyl-CoA with 3-methyl-2-oxobutanoate (2-oxoisovalerate) to form 3-carboxy-3-hydroxy-4-methylpentanoate (2-isopropylmalate).
  Evidence for the pathway: experimental (PMID:9665716)
Step 2 of 4: Isopropylmalate/citramalate isomerase large subunit, gene leuC (MJ0499), UniProt P81291, EC 4.2.1.33, 4.2.1.35, 4.2.1.31
  (2R,3S)-3-isopropylmalate = (2S)-2-isopropylmalate [RHEA:32287] PMID:17449626
  (3R)-citramalate = 2-methylmaleate + H2O [RHEA:22332] PMID:17449626
  2-methylmaleate + H2O = (2R,3S)-3-methylmalate [RHEA:42424] PMID:17449626
  (R)-malate = maleate + H2O [RHEA:23692] PMID:17449626
  Cofactors: [4Fe-4S] cluster
  Evidence for the pathway: by sequence model
Step 2 of 4: Isopropylmalate/citramalate isomerase small subunit, gene leuD (MJ1277), UniProt Q58673, EC 4.2.1.33, 4.2.1.35, 4.2.1.31
  (2R,3S)-3-isopropylmalate = (2S)-2-isopropylmalate [RHEA:32287] PMID:17449626
  (3R)-citramalate = 2-methylmaleate + H2O [RHEA:22332] PMID:17449626
  2-methylmaleate + H2O = (2R,3S)-3-methylmalate [RHEA:42424] PMID:17449626
  (R)-malate = maleate + H2O [RHEA:23692] PMID:17449626
Step 3 of 4: 3-isopropylmalate/3-methylmalate dehydrogenase, gene leuB (MJ0720), UniProt Q58130, EC 1.1.1.85, 1.1.1.n5, 1.1.1.83
  (2R,3S)-3-isopropylmalate + NAD(+) = 4-methyl-2-oxopentanoate + CO2 + NADH [RHEA:32271] PMID:17449626
  (2R,3S)-3-methylmalate + NAD(+) = 2-oxobutanoate + CO2 + NADH [RHEA:32715] PMID:17449626
  (R)-malate + NAD(+) = pyruvate + CO2 + NADH [RHEA:18365] PMID:17449626
  Cofactors: Mg(2+), Mn(2+)
  Location: Cytoplasm
  Function: Catalyzes the oxidation of 3-carboxy-2-hydroxy-4-methylpentanoate (3-isopropylmalate) to 3-carboxy-4-methyl-2-oxopentanoate, which decarboxylates to 4-methyl-2-oxopentanoate (2-oxoisocaproate). Also catalyzes the oxidative decarboxylation of 3-methylmalate to 2-oxobutyrate, and that of D-malate to pyruvate. Cannot use NADP(+) instead of NAD(+). Cannot catalyze the oxidation of L-malate, L-tartrate, D-tartrate, DL-isocitrate, or DL-lactate.
Step 4 of 4: Putative branched-chain-amino-acid aminotransferase, gene ilvE (MJ1008), UniProt Q58414, EC 2.6.1.42
  L-leucine + 2-oxoglutarate = 4-methyl-2-oxopentanoate + L-glutamate [RHEA:18321]
  L-isoleucine + 2-oxoglutarate = (S)-3-methyl-2-oxopentanoate + L-glutamate [RHEA:24801]
  L-valine + 2-oxoglutarate = 3-methyl-2-oxobutanoate + L-glutamate [RHEA:24813]
  Cofactors: pyridoxal 5'-phosphate

Pathway: L-leucine biosynthesis (amino-acid biosynthesis) in Methanocaldococcus jannaschii (strain ATCC 43067 / DSM 2661 / JAL-1 / JCM 10045 / NBRC 100440) (Methanococcus jannaschii).
